auricolate (cpd23285) in ModelSEED biochemistry

formula C22H39O3, charge -1, mass 352.0; SMILES CC/C=C\CCC(O)C/C(C)=C(/C)CCCCCCCCCC(=O)[O-]; InChIKey XTJZWXWDOCJQTN-DTHJDAIJSA-M

Synonyms: (11Z,17Z)-14-hydroxy-11,12-dimethylicosa-11,17-dienoate; auricolic acid

MetaCyc CPD-12191

Formed in:
- lesquerolate => auricolate (rxn21505)
Consumed in:
- auricolate => densipolate (rxn21508)